putrescine biosynthesis III

Organism: Saccharomyces cerevisiae S288C
Source: YeastPathways SGD 22.5

Steps:
1. H+ + L-ornithine => CO2 + putrescine (EC 4.1.1.17; ORNDECARBOX-RXN)
   enzyme: ornithine decarboxylase, encoded by SPE1 (YKL184W); evidence: experimental, PMID 3038869, 7929015, 7492339, 6991493, 11535806

Genes (1): SPE1

Identifier: PWY-46
Synonyms: ODC pathway
Pathway class: Putrescine Biosynthesis
Part of: superpathway of polyamine biosynthesis
Linked pathways: putrescine -> spermidine biosynthesis I
